Pathway figure: Targeting GSK-3 family members in the heart: A very sharp double-edged sword
Paper: Targeting GSK-3 family members in the heart: A very sharp double-edged sword. Hui Cheng, et al. J Mol Cell Cardiol. ;51(4):607-613. PMC3075376, F1
Candidate Homo sapiens genes, from OCR of the figure and alias matching: LRP5, APC, CTNNB1, MYC
Candidate Mus musculus genes, from OCR of the figure and alias matching: Lrp5, Apc, gs, Gs, Ctnnb1, Myc

Caption: A. Canonical Wnt signaling. In the absence of a Wnt signal (left side), the multiprotein complex assembled on axin and APC (the adenomatous polyposis coli gene product) includes active GSK-3 and β-catenin. GSK-3 phosphorylates β-catenin (the transcriptional co-activator that, together with the Tcf family of transcription factors regulates Wnt-dependent gene expression). Phosphorylation of β-catenin by GSK-3 leads to the ubiquitination and degradation of β-catenin by the proteasome, preventing gene expression. In the presence of a Wnt signal (right side), GSK-3 is re-directed to the LRP5/6 coreceptor via a somewhat unclear mechanism involving disheveled (Dvl). β-catenin is stabilized, and then translocates to the nucleus where it displaces transcriptional repressors (Groucho family) from Tcf/Lef, leading to gene expression. Wnt-dependent genes regulate a host of processes from carcinogenesis to cardiac hypertrophy []. An alternative mechanism to inhibit GSK-3 in this setting is mediated by p38 [, ].B. Growth factor signaling: Insulin as an example. Following growth factor binding to cognate receptors, the PI3K/Akt pathway is activated, leading to inhibition of GSK-3. GSK-3 negatively regulates a host of factors downstream of growth factor receptors, so the consequences of GSK-3 inhibition are activation of these factors including: 1) glycogen synthase, leading to increased glycogen storage, 2) D- and E-type cyclins that promote cell cycle progression, 3) Myc, which also promotes cell cycle progression as well as regulating metabolic status of the cardiomyocyte, 4) mTORC1 which regulates protein synthesis and, secondarily, cell growth via interactions with a number of factors (2 are shown). In the heart, GSK-3α appears to be the dominant negative regulator of mTOR activity. Also shown is AMPK, the master energy sensor in the cell, that, in the presence of reduced energy stores, phosphorylates mTOR, priming it for further inhibitory phosphorylation by GSK-3.C. β-adrenergic responsiveness. In the setting of stress, the β-adrenergic receptor (β-AR) is activated leading to increased cAMP and activation of PKA, which increases contractility in part by phosphorylating and inhibiting phospholamban, thereby activating SERCA2a. GSK-3α, via unclear mechanisms, amplifies the response by enhancing cAMP production. The enhanced PKA signaling eventually provides a negative feedback to inhibit GSK-3α, terminating the β-AR signal.D. Hypertrophic signaling. Numerous hypertrophic stimuli (e.g. angiotensin II, α–adrenergic agonists, cell stretch, etc.) work through increasing Ca2+ and, in some cases, activating Akt to lead to inhibition of GSK-3. Increased Ca2+ activates calcineurin which de-phosphorylates NF-AT family members, allowing NF-ATs to translocate to the nucleus and activate hypertrophic gene expression. GSK-3 antagonizes hypertrophic signaling by phosphorylating NF-ATs, leading to their exclusion from the nucleus. CaMKII (not shown) promotes hypertrophy via a variety of effectors, but it is unclear at this point whether there is cross-talk between CaMKII and GSK-3.
